MNXR169810: adenosine-5'-diphospho-5'-[DNA] diphosphatase

Reaction: a 5'-end adenosine-5'-diphospho-5'-ribonucleoside-2'-deoxyribonucleotide-DNA + H2O = a 5'-end 5'-phospho-ribonucleoside-2'-deoxyribonucleotide-DNA + AMP
Not balanced or not checked.
EC numbers: 3.6.1.71 (adenosine-5'-diphospho-5'-[DNA] diphosphatase)

The same reaction in each source database:
- Rhea 52132: a 5'-end adenosine-5'-diphospho-5'-ribonucleoside-2'-deoxyribonucleotide-DNA + H2O = a 5'-end 5'-phospho-ribonucleoside-2'-deoxyribonucleotide-DNA + AMP + 2 H(+)
